One subsystem of Genome-scale metabolic model of Staphylococcus epidermidis ATCC 12228 (BioModels MODEL2012220002), a genome-scale metabolic model of Staphylococcus epidermidis ATCC 12228: 11 reactions and 11 genes.

1. Beta-fructofuranosidase, EC 3.2.1.26
   H2O + Sucrose 6-phosphate -> D-Fructose + D-Glucose 6-phosphate  (cytosol)
   Genes: NP_765195.1

2. Lactose transport via PEP:Pyr PTS
   Phosphoenolpyruvate [cytosol] + Lactose [extracellular space] -> Pyruvate [cytosol] + Lactose-6-phosphate [cytosol]
   Genes: NP_765337.1 and NP_765338.1

3. 6-phospho-beta-galactosidase
   H2O + Lactose-6-phosphate -> D-Galactose 6-phosphate + D-Glucose  (cytosol)
   Genes: NP_765336.1

4. Galactose-6-phosphate isomerase
   D-Galactose 6-phosphate <-> D-Tagatose 6-phosphate  (cytosol)
   Genes: NP_765341.1 and NP_765342.1

5. Phosphofructokinase, EC 2.7.1.11, 2.7.1.144, 2.7.1.56
   ATP + D-Tagatose 6-phosphate -> ADP + H+ + D-Tagatose 1,6-biphosphate  (cytosol)
   Genes: NP_765340.1

6. Tagatose-bisphosphate aldolase, EC 4.1.2.40
   D-Tagatose 1,6-biphosphate <-> Dihydroxyacetone phosphate + Glyceraldehyde 3-phosphate  (cytosol)
   Genes: NP_765339.1

7. Hexokinase (D-glucose:ATP), EC 2.7.1.1, 2.7.1.2
   ATP + D-Glucose -> ADP + D-Glucose 6-phosphate + H+  (cytosol)
   Genes: NP_764788.1

8. Alpha glucosidase, EC 3.2.1.20
   H2O + Maltose -> 2 D-Glucose  (cytosol)
   Genes: NP_764746.1

9. Phosphomannomutase, EC 5.4.2.8
   D-Mannose 1-phosphate <-> D-Mannose 6-phosphate  (cytosol)
   Genes: NP_765597.1

10. Raffinose hydrolyzing enzyme, EC 3.2.1.26
   H2O + Raffinose -> D-Fructose + Melibiose  (cytosol)
   Genes: NP_765195.1

11. Sucrose hydrolyzing enzyme, EC 2.4.1.10, 2.4.1.4, 2.4.1.9, 3.2.1.10, 3.2.1.20, 3.2.1.26, 3.2.1.48
   H2O + Sucrose -> D-Fructose + D-Glucose  (cytosol)
   Genes: NP_765195.1

Subsystem: sep00052